BMS1P1 (Homo sapiens): relations recorded in Comparative Toxicogenomics Database

BMS1P1 is affected by aflatoxin B1 [PMID 27153756]; cadmium dichloride [PMID 26472689]; chloropicrin [PMID 26352163]; copper(II) sulfate [PMID 19549813]; crocidolite asbestos [PMID 29523930]; leflunomide [PMID 28988120]; sodium dodecyl sulfate [PMID 31734321]; sunitinib [PMID 31533062]; temozolomide [PMID 31758290]; valproic acid [PMID 29154799]; vorinostat [PMID 27188386].